# Signaling by Pituitary adenylate
Organism: Homo sapiens
Source: CellPhoneDB v5

Ligand -> receptor pairs (+ joins subunits):
- ADCYAP1 -> VIPR1 (ligand-receptor)
- ADCYAP1 -> ADCYAP1R1 (ligand-receptor)
- ADCYAP1 -> VIPR2 (ligand-receptor)

Ligand-side genes: ADCYAP1 (Pituitary adenylate cyclase-activating polypeptide)
Receptor genes: ADCYAP1R1 (Pituitary adenylate cyclase-activating polypeptide type I receptor); VIPR1 (Vasoactive intestinal polypeptide receptor 1); VIPR2 (Vasoactive intestinal polypeptide receptor 2)